(3R)-hydroxy-5-trans-dodecenoyl-CoA (cpd33084) in ModelSEED biochemistry

formula C33H52N7O18P3S, charge -4, mass 959.791; SMILES CCCCCC/C=C/C[C@@H](O)CC(=O)SCCNC(=O)CCNC(=O)[C@H](O)C(C)(C)COP(=O)([O-])OP(=O)([O-])OC[C@H]1O[C@@H](n2cnc3c(N)ncnc32)[C@H](O)[C@@H]1OP(=O)([O-])[O-]; InChIKey AYORDFMYYBNSBO-GKMLISQESA-J

Synonyms: (3R)-hydroxy-5E-dodecenoyl-CoA

MetaCyc CPD-15690

Consumed in:
- NAD + (3R)-hydroxy-5-trans-dodecenoyl-CoA <=> NADH + H+ + (5E)-3-oxo-dodec-5-enoyl-CoA (rxn41075, EC 1.1.1.M19)
- (3R)-hydroxy-5-trans-dodecenoyl-CoA <=> H2O + (2E,5E)-dodeca-2,5-dienoyl-CoA (rxn47453)